Relations of Homo sapiens BLOC1S2 in Comparative Toxicogenomics Database, through Pathway Commons
This database curates links between chemicals and genes. Its gene-to-gene pairs are inferred by rule, often only because both genes are linked to the same chemical, so the cited papers may not show a direct effect.

BLOC1S2 is affected by (-)-demecolcine [PMID 23649840]; Arsenic [PMID 25304211]; CGP 52608 [PMID 28238834]; Lactic Acid [PMID 30851411]; Resveratrol [PMID 23557933]; aflatoxin B1 [PMID 19770486, 20106945, 21632981, 21641981, 22100608, 27153756 and 1 more]; all-trans-retinoic acid [PMID 23724009, 33167477]; benzo[a]pyrene [PMID 19770486, 20106945, 21632981, 22316170, 26238291, 32234424]; benzo[a]pyrene diol epoxide I [PMID 26238291]; cannabidiol [PMID 27918106]; carbamazepine [PMID 25979313]; cisplatin [PMID 19561079, 27594783]; copper(II) sulfate [PMID 19549813]; cyclosporin A [PMID 20106945, 25562108]; deguelin [PMID 33512557]; dicrotophos [PMID 28302478]; ethyl methanesulfonate [PMID 23649840]; formaldehyde [PMID 23649840]; ivermectin [PMID 32959892]; lead(0) [PMID 37386098]; methyl methanesulfonate [PMID 23649840]; ozone [PMID 35430440]; paracetamol [PMID 22230336, 33387578]; perfluorononanoic acid [PMID 32588087]; picoxystrobin [PMID 33512557].
BLOC1S2 is affected by quercetin [PMID 21632981]; rotenone [PMID 33512557]; testosterone [PMID 33359661]; thapsigargin [PMID 22378314]; tunicamycin [PMID 22378314].
BLOC1S2 is in a complex with RORA.